glucose-dependent insulinotropic receptor
KEGG ortholog K08424
Symbol: GPR119

## Pathways
  cAMP signaling pathway (map04024)
  Insulin secretion (map04911)

## Functional classification
  KEGG Orthology (KO) > Brite Hierarchies > Protein families: signaling and cellular processes > G protein-coupled receptors
  G protein-coupled receptors > Rhodopsin family > Lipid > Oleoylethanolamide

## Genes in model organisms
  Homo sapiens (human): GPR119
  Mus musculus (house mouse): Gpr119
  Rattus norvegicus (rat): Gpr119
  Danio rerio (zebrafish): gpr119

## Cross-references
  GO: 0031210

## References
  Flock G et al. GPR119 regulates murine glucose homeostasis through incretin receptor-dependent and independent mechanisms. Endocrinology 152:374-83 (2011) doi:10.1210/en.2010-1047
  Sakamoto Y et al. Expression and distribution of Gpr119 in the pancreatic islets of mice and rats: predominant localization in pancreatic polypeptide-secreting PP-cells. Biochem Biophys Res Commun 351:474-80 (2006) doi:10.1016/j.bbrc.2006.10.076
